5-methylnaphthoic acid synthase
KEGG ortholog K21381
Symbol: aziB
EC: 2.3.1.236

Functional classification:
KEGG Orthology (KO) > Not Included in Pathway or Brite > Unclassified: metabolism > Enzymes with EC numbers
Enzymes > 2. Transferases > 2.3  Acyltransferases > 2.3.1  Transferring groups other than aminoacyl groups > 2.3.1.236  5-methylnaphthoic acid synthase

Cross-references:
COG: COG0331 COG3321 COG1028

References:
Zhao Q et al. Characterization of the azinomycin B biosynthetic gene cluster revealing a different iterative type I polyketide synthase for naphthoate biosynthesis. Chem Biol 15:693-705 (2008) PMID:18635006
